# U3 small nucleolar RNA-associated protein 19
KEGG ortholog K14771
Symbol: NOC4, UTP19

[Functional classification]
* KEGG Orthology (KO) > Brite Hierarchies > Protein families: genetic information processing > Ribosome biogenesis
* Ribosome biogenesis > Eukaryotic type > 90S particles > U3 small nucleolar RNA-associated proteins

[Genes in model organisms]
* Homo sapiens (human): NOC4L
* Mus musculus (house mouse): Noc4l
* Drosophila melanogaster (fruit fly): CG2875
* Caenorhabditis elegans (nematode): T20B12.3
* Saccharomyces cerevisiae (budding yeast): NOC4
* Arabidopsis thaliana (thale cress): EMB2762
* Rattus norvegicus (rat): Noc4l
* Danio rerio (zebrafish): noc4l
* Schizosaccharomyces pombe (fission yeast): noc4

[References]
* Milkereit P et al. A Noc complex specifically involved in the formation and nuclear export of ribosomal 40 S subunits. J Biol Chem 278:4072-81 (2003) doi:10.1074/jbc.M208898200
